MNXR166805: reaction in the MetaNetX namespace

Reaction: a 1,2-diacyl-sn-glycerol + H(+) + sn-glycerol 3-phosphate = a 1,2-diacyl-sn-glycero-3-phospho-(1'-sn-glycerol) + H2O
Mass and charge balanced.
Compounds:
- a 1,2-diacyl-sn-glycerol (MNXM1108364; chebi:17815), C5H6O5*2, charge 0, SMILES [*]C(=O)OC[C@H](CO)OC([*])=O
- H(+) (MNXM1; mnx:PROTON), H, charge 1, SMILES [H+]
- sn-glycerol 3-phosphate (MNXM66; chebi:57597), C3H7O6P, charge -2, SMILES O=P([O-])([O-])OC[C@H](O)CO
- a 1,2-diacyl-sn-glycero-3-phospho-(1'-sn-glycerol) (MNXM1364377; chebi:64716), C8H12O10P*2, charge -1, SMILES [*]C(=O)OC[C@H](COP(=O)([O-])OC[C@@H](O)CO)OC([*])=O
- H2O (WATER; mnx:WATER), H2O, charge 0, SMILES [H]O[H]

The same reaction in each source database:
- Rhea 32927: a 1,2-diacyl-sn-glycero-3-phospho-(1'-sn-glycerol) + H2O = sn-glycerol 3-phosphate + a 1,2-diacyl-sn-glycerol + H(+)
